Organism: Homo sapiens
Source: PanglaoDB, cell type

Members (28):
1. ALDOC, ASCL1, C1QL1, CDO1, CNP, CSPG4, CSPG5, EPN2, ETV5, FYN, GPR17, GPR37L1, KCNIP3, LAD1, LHFPL3, MATN4, NEU4, NKX6-2, NNAT, OLIG1, OLIG2, PCDH15, PDGFRA, SLC25A47, SOX10, TMEM100, TNR, VCAN

Category: Oligodendrocyte progenitor cells